Relations of Homo sapiens LINC01208 in Comparative Toxicogenomics Database, through Pathway Commons
Gene-to-gene relations here were derived automatically, often by joining two papers through a shared chemical. They need not mean that one gene acts on the other.

LINC01208 has its expression controlled by NOG [PMID 27188386].
LINC01208 is affected by dorsomorphin [PMID 27188386]; nickel atom [PMID 24768652]; phenylmercury acetate [PMID 26272509, 27188386]; propofol [PMID 35238236]; valproic acid [PMID 26272509, 27188386].